CDRT15P1 (Homo sapiens): relations recorded in Comparative Toxicogenomics Database

CDRT15P1 is affected by 4,4'-sulfonyldiphenol [PMID 31601247]; aflatoxin B1 [PMID 27153756]; aristolochic acid A [PMID 33212167]; butanal [PMID 26079696]; sunitinib [PMID 31533062]; valproic acid [PMID 29154799].